Pathway figure: MicroRNA-gene interaction networks of the MAPK signaling pathway
Paper: Comparison of microRNA expression profiles in K562-cells-derived microvesicles and parental cells, and analysis of their roles in leukemia. Xiaomei Chen, et al. Oncol Lett. 2016 Dec;12(6):4937-4948. PMC5228523, Figure 4
Possible Homo sapiens genes, matched automatically to the figure's text: MAPK14, CRKL, MAP4K3, MAPK6, FAS, MAPKAP1, CCNI2, BCR, KRAS, CACNA1C, RAF1, MAP4K4, CHUK, DUSP2, CACNB2, MAP2K1, CRK, CCNE1, MAP3K9, RASA1, E2F2, F3

Caption: MicroRNA-gene interaction networks of the MAPK signaling pathway. Blue nodes represent microRNAs co-expressed in microvesicles derived from K562 cells and in K562 cells, while red nodes represent their target mRNAs. The edges represent the regulatory effect of microRNAs on mRNAs. miR-16, hsa-miR-17 and hsa-miR-15 family (miR-15a and miR-15b) were the most targeted mRNAs in the MAPK pathway (all exhibited a degree of 7). miRNA, microRNA; mRNA, messenger RNA; hsa, Homo sapiens; MAPK, mitogen-activated protein kinase; BCR, breakpoint cluster region; CCNT2, cyclin T2; CACNA1C, calcium voltage-gated channel subunit alpha1 C; CHUK, conserved helix-loop-helix ubiquitous kinase; CACNA1A, calcium voltage-gated channel subunit alpha1 A; CACNB2, calcium voltage-gated channel auxiliary subunit beta 2; CRK, v-crk avian sarcoma virus CT10 oncogene homolog; CCND1, cyclin D1; CCNE1, cyclin E1; CCNG7, cyclin G7; DUSP2, dual specificity phosphatase 2; E2F2, E2F transcription factor 2; E2F3, E2F transcription factor 3; FAS, Fas cell surface death receptor; IL1A, interleukin 1 alpha; IKBKB, inhibitor of kappa light polypeptide gene enhancer in B-cells, kinase beta; KRAS, Kirsten ras oncogene homolog; MAP4K3, mitogen-activated protein kinase kinase kinase kinase 3; MAP2K7, mitogen-activated protein kinase kinase 7; MAPKAPK3, mitogen-activated protein kinase-activated protein kinase 3; CRKL, CRK like proto-oncogene; MAPK14, mitogen-activated protein kinase 14; MAP3K3, mitogen-activated protein kinase kinase kinase 3; MAPK6, mitogen-activated protein kinase 6; MAPKAP1, mitogen-activated protein kinase associated protein 1; MAPK1, mitogen-activated protein kinase 1; MAP3K1, mitogen-activated protein kinase kinase kinase 1; MAP4K4, mitogen-activated protein kinase kinase kinase kinase 4; MAP3K7IP3, mitogen-activated protein kinase kinase kinase 7-interacting protein 3; MAP3K4, mitogen-activated protein kinase kinase kinase 4; MAP3K2, mitogen-activated protein kinase kinase kinase 2; MAP3K5, mitogen-activated protein kinase kinase kinase 5; MAP3K9, mitogen-activated protein kinase kinase kinase 9; MKNK1, MAP kinase interacting serine/threonine kinase 1; MAP2K1, mitogen-activated protein kinase kinase 1; PLA2G3, phospholipase A2 group III; PPP3R1, protein phosphatase 3 regulatory subunit B, alpha; RAF1, v-raf-leukemia viral oncogene 1; RASA1, RAS p21 protein activator 1; SOS1, SOS Ras/Rac guanine nucleotide exchange factor 1
